EC 1.14.14.5: alkanesulfonate monooxygenase

Reaction catalysed:
- an alkanesulfonate + FMNH2 + O2 = an aldehyde + FMN + sulfite + H2O + 2 H(+)
Other names: FMNH2-dependent aliphatic sulfonate monooxygenase; sulfate starvation-induced protein 6
Comments:
- The enzyme from Escherichia coli catalyzes the desulfonation of a wide range of aliphatic sulfonates (unsubstituted C1- to C14-sulfonates as well as substituted C2-sulfonates).
- Does not desulfonate taurine (2-aminoethanesulfonate) or aromatic sulfonates.
- Does not use FMN as a bound cofactor.
- Instead, it uses reduced FMN (i.e., FMNH2) as a substrate.
- FMNH2 is provided by SsuE, the associated FMN reductase (EC 1.5.1.38).
Class: Oxidoreductases (EC 1.-.-.-) > Acting on paired donors, with incorporation or reduction of molecular oxygen. The oxygen incorporated need not be derived from O2 (EC 1.14.-.-) > With reduced flavin or flavoprotein as one donor, and incorporation of one atom of oxygen (EC 1.14.14.-)
Rhea reactions: an alkanesulfonate + FMNH2 + O2 = an aldehyde + FMN + sulfite + H2O + 2 H(+) (RHEA:23064)

Swiss-Prot proteins (82 in 80 organisms):
- Agrobacterium fabrum (strain C58 / ATCC 33970) (Agrobacterium tumefaciens (strain C58)): ssuD (Q8UAE8)
- Azotobacter vinelandii (strain DJ / ATCC BAA-1303): ssuD (C1DN48)
- Bacillus licheniformis (strain ATCC 14580 / DSM 13 / JCM 2505 / CCUG 7422 / NBRC 12200 / NCIMB 9375 / NCTC 10341 / NRRL NRS-1264 / Gibson 46): ssuD (Q65M61)
- Bacillus subtilis (strain 168): ssuD (P40402)
- Bacillus velezensis (strain DSM 23117 / BGSC 10A6 / LMG 26770 / FZB42) (Bacillus amyloliquefaciens subsp. plantarum): ssuD (A7Z2Q3)
- Bradyrhizobium diazoefficiens (strain JCM 10833 / BCRC 13528 / IAM 13628 / NBRC 14792 / USDA 110): ssuD (Q89ER2)
- Burkholderia pseudomallei (strain 1710b): ssuD (Q3JSR8)
- Burkholderia thailandensis (strain ATCC 700388 / DSM 13276 / CCUG 48851 / CIP 106301 / E264): ssuD (Q2SVM8)
- Buttiauxella sp. (strain PNBS): ssuD (Q9KHR3)
- Citrobacter koseri (strain ATCC BAA-895 / CDC 4225-83 / SGSC4696): ssuD (A8AID7)
- Cronobacter sakazakii (strain ATCC BAA-894) (Enterobacter sakazakii): ssuD (A7MEW3)
- Cupriavidus metallidurans (strain ATCC 43123 / DSM 2839 / NBRC 102507 / CH34) (Ralstonia metallidurans): ssuD (Q1LNM2)
- Cupriavidus necator (strain ATCC 17699 / DSM 428 / KCTC 22496 / NCIMB 10442 / H16 / Stanier 337) (Ralstonia eutropha): ssuD (Q0K9I0)
- Cupriavidus pinatubonensis (strain JMP 134 / LMG 1197) (Cupriavidus necator (strain JMP 134)): ssuD (Q46ZU3)
- Cupriavidus taiwanensis (strain DSM 17343 / BCRC 17206 / CCUG 44338 / CIP 107171 / LMG 19424 / R1) (Ralstonia taiwanensis (strain LMG 19424)): ssuD (B3R2K7)
- Delftia acidovorans (strain DSM 14801 / SPH-1): ssuD (A9C3F6)
- Ectopseudomonas mendocina (strain ymp) (Pseudomonas mendocina): ssuD (A4Y0F3)
- Enterobacter sp. (strain 638): ssuD (A4W8V4)
- Erwinia pyrifoliae (strain DSM 12163 / CIP 106111 / Ep16/96): ssuD (D2TDP0)
- Erwinia tasmaniensis (strain DSM 17950 / CFBP 7177 / CIP 109463 / NCPPB 4357 / Et1/99): ssuD (B2VC88)
- Escherichia coli (strain 55989 / EAEC): ssuD (B7LE35)
- Escherichia coli (strain ATCC 8739 / DSM 1576 / NBRC 3972 / NCIMB 8545 / WDCM 00012 / Crooks): ssuD (B1IVZ6)
- Escherichia coli (strain K12 / DH10B): ssuD (B1X8N9)
- Escherichia coli (strain K12 / MC4100 / BW2952): ssuD (C4ZQ61)
- Escherichia coli (strain K12): ssuD (P80645)
- Escherichia coli (strain SE11): ssuD (B6I909)
- Escherichia coli (strain SMS-3-5 / SECEC): ssuD (B1LJS7)
- Escherichia coli (strain UTI89 / UPEC): ssuD (Q1RDS2)
- Escherichia coli O127:H6 (strain E2348/69 / EPEC): ssuD (B7UN21)
- Escherichia coli O139:H28 (strain E24377A / ETEC): ssuD (A7ZK27)
- Escherichia coli O157:H7: ssuD (Q8XDD9)
- Escherichia coli O157:H7 (strain EC4115 / EHEC): ssuD (B5YT69)
- Escherichia coli O17:K52:H18 (strain UMN026 / ExPEC): ssuD (B7N3A4)
- Escherichia coli O1:K1 / APEC: ssuD (A1A9L2)
- Escherichia coli O45:K1 (strain S88 / ExPEC): ssuD (B7MHP4)
- Escherichia coli O6:H1 (strain CFT073 / ATCC 700928 / UPEC): ssuD (Q8FJ93)
- Escherichia coli O6:K15:H31 (strain 536 / UPEC): ssuD (Q0TJB9)
- Escherichia coli O7:K1 (strain IAI39 / ExPEC): ssuD (B7NM39)
- Escherichia coli O8 (strain IAI1): ssuD (B7M864)
- Escherichia coli O81 (strain ED1a): ssuD (B7MS53)
- Escherichia coli O9:H4 (strain HS): ssuD (A7ZYN8)
- Escherichia fergusonii (strain ATCC 35469 / DSM 13698 / CCUG 18766 / IAM 14443 / JCM 21226 / LMG 7866 / NBRC 102419 / NCTC 12128 / CDC 0568-73): ssuD (B7LNV2)
- Mesorhizobium japonicum (strain LMG 29417 / CECT 9101 / MAFF 303099) (Mesorhizobium loti (strain MAFF 303099)): ssuD1 (Q98CB9), ssuD2 (Q98DT4)
- Methylorubrum extorquens (strain CM4 / NCIMB 13688) (Methylobacterium extorquens): ssuD (B7KX11)
- Paraburkholderia phymatum (strain DSM 17167 / CIP 108236 / LMG 21445 / STM815) (Burkholderia phymatum): ssuD (B2JKA8)
- Paraburkholderia phytofirmans (strain DSM 17436 / LMG 22146 / PsJN) (Burkholderia phytofirmans): ssuD (B2T3J1)
- Paracidovorax citrulli (strain AAC00-1) (Acidovorax citrulli): ssuD (A1TRM3)
- Pectobacterium atrosepticum (strain SCRI 1043 / ATCC BAA-672) (Erwinia carotovora subsp. atroseptica): ssuD (Q6CYU4)
- Pectobacterium carotovorum subsp. carotovorum (strain PC1): ssuD (C6DGK1)
- Polaromonas naphthalenivorans (strain CJ2): ssuD (A1VPZ7)
- Pseudomonas aeruginosa (strain ATCC 15692 / DSM 22644 / CIP 104116 / JCM 14847 / LMG 12228 / 1C / PRS 101 / PAO1): msuD (Q9I1C2), ssuD (Q9HYG2)
- Pseudomonas entomophila (strain DSM 28517 / CCUG 61470 / CECT 7985 / L48): ssuD (Q1IGL6)
- Pseudomonas putida (Arthrobacter siderocapsulatus): ssuD (O85764)
- Pseudomonas putida (strain ATCC 47054 / DSM 6125 / CFBP 8728 / NCIMB 11950 / KT2440): ssuD (Q88R95)
- Pseudomonas putida (strain ATCC 700007 / DSM 6899 / JCM 31910 / BCRC 17059 / LMG 24140 / F1): ssuD (A5VX17)
- Pseudomonas putida (strain GB-1): ssuD (B0KH56)
- Pseudomonas putida (strain W619): ssuD (B1JEV9)
- Pseudomonas savastanoi pv. phaseolicola (strain 1448A / Race 6) (Pseudomonas syringae pv. phaseolicola (strain 1448A / Race 6)): ssuD (Q48H03)
- Pseudomonas sp: ssuD (Q9KHS2)
- Pseudomonas syringae pv. syringae (strain B728a): ssuD (Q4ZRE3)
- Pseudomonas syringae pv. tomato (strain ATCC BAA-871 / DC3000): ssuD (Q87ZG3)
- Ralstonia nicotianae (strain ATCC BAA-1114 / GMI1000) (Ralstonia solanacearum): ssuD (Q8XZQ6)
- Ralstonia pickettii (strain 12J): ssuD (B2UAU3)
- Rhizobium etli (strain CIAT 652): ssuD (B3Q1C3)
- Rhodopseudomonas palustris (strain ATCC BAA-98 / CGA009): ssuD (Q6N6K3)
- Rhodopseudomonas palustris (strain TIE-1): ssuD (B3QIN8)
- Serratia proteamaculans (strain 568): ssuD (A8GCK1)
- Shigella flexneri: ssuD (P59189)
- Shigella flexneri serotype 5b (strain 8401): ssuD (Q0T6A4)
- Sorangium cellulosum (strain So ce56) (Polyangium cellulosum (strain So ce56)): ssuD (A9FK50)
- Variovorax paradoxus (strain S110): ssuD (C5CNW9)
- Xanthomonas citri pv. citri (strain 306): ssuD (Q8PP38)
- Yersinia pestis: ssuD (Q8ZB04)
- Yersinia pestis (strain Pestoides F): ssuD (A4TH89)
- Yersinia pestis bv. Antiqua (strain Antiqua): ssuD (Q1C1S2)
- Yersinia pestis bv. Antiqua (strain Nepal516): ssuD (Q1CDQ8)
- Yersinia pseudotuberculosis serotype I (strain IP32953): ssuD (Q665B4)
- Yersinia pseudotuberculosis serotype IB (strain PB1/+): ssuD (B2K4U5)
- Yersinia pseudotuberculosis serotype O:1b (strain IP 31758): ssuD (A7FDL9)
- Yersinia pseudotuberculosis serotype O:3 (strain YPIII): ssuD (B1JKC0)
